OR2M2 (olfactory receptor, family 2, subfamily M, member 2)
Signalling relations curated in SPIKE. Organism: Homo sapiens.

Member of: Olfactory receptors-F2 (family)